perfluorobutanesulfonic acid
Bos taurus, Comparative Toxicogenomics Database, MeSH C539348

Perfluorobutanesulfonic acid binds to protein:
- ALB (PMID 38518100)
